# Cfc1
Organism: Mus musculus
Protein name: Cryptic protein

Ligands in cell-cell communication lists:
- Bmp4 (Bone morphogenetic protein 4): listed by LIANA mouse consensus
- Inhbb (Inhibin beta B chain): listed by LIANA mouse consensus